Reaction: nicotinate (MNXM274) + 2 Ferricytochrome (MNXM731978) + H2O (WATER) = 2 Ferrocytochrome (MNXM5750) + 6-hydroxynicotinate (MNXM773)
Not balanced or not checked.
Compounds:
- nicotinate (MNXM274; chebi:32544), C6H4NO2, charge -1, SMILES O=C([O-])C1=CN=CC=C1
- Ferricytochrome (MNXM731978; keggC:C00923)
- H2O (WATER; mnx:WATER), H2O, charge 0, SMILES [H]O[H]
- Ferrocytochrome (MNXM5750; hmdb:HMDB0012947), C33H32FeN4O4, charge 2, SMILES C=CC1=C2C=C3C(C)=C(C)C4=[N+]3[Fe]35N6C(=C4)C(C)=C(CCC(=O)O)C6=CC4=[N+]3C(=CC(=C1C)N25)C(C)=C4CCC(=O)O
- 6-hydroxynicotinate (MNXM773; chebi:57664), C6H4NO3, charge -1, SMILES O=C([O-])C1=CC=C(O)N=C1

The same reaction in each source database:
- KEGG: Nicotinate + H2O + 2 Ferricytochrome <=> 6-Hydroxynicotinate + 2 Ferrocytochrome + 2 H+

Names: nicotinate:cytochrome 6-oxidoreductase (hydroxylating); nicotinate dehydrogenase (cytochrome)
EC numbers: 1.17.2.1 (nicotinate dehydrogenase (cytochrome))
Source identifiers: KEGG R09473
MetaNetX MNXR112896
